Automatic matches of the figure's words to Homo sapiens gene names (unchecked): FAS, TNFRSF10D, PRKAG3, TNFRSF10C, TNFRSF1A, TNFRSF1B, PRKAB2, PEA15, PRKAG2, THRB, PRKAG1, PRKAA1, PRKAA2, PRKAB1, FADD, TNFRSF10A, TNFRSF10B, THRA

Caption: AMP-activated protein kinase (AMPK) activation inhibits anoikis through phosphoprotein enriched in astrocytes 15 kDa (PEA15) Ser116phosphorylation. Matrix deprivation triggers apoptosis, at least in part, through the death-receptor pathway. We show that in human mammary epithelial cells (HMECs) and breast cancer cells growing in suspension, matrix deprivation leads to increased phosphorylation and activation of AMPK that in turn phosphorylates PEA15 at Ser116, thus promoting its association with Fas-associated death domain protein (FADD) and inhibition of apoptosis.
Paper: Identification of a novel AMPK-PEA15 axis in the anoikis-resistant growth of mammary cells. Sravanth K Hindupur, et al. Breast Cancer Res. 2014;16:420. PMC4303232, F6
Pathway figure: AMP-activated protein kinase (AMPK) activation inhibits anoikis through phosphoprotein enriched in astrocytes 15 kDa (PEA15) Ser116phosphorylation
